INSL3: pathway-derived functional interactions
Reactome functional interaction network. Organism: Homo sapiens.

- INSL3 is acted on by [catalysis, same complex, shared input] GNAS, GNB1, GNG2.
- INSL3 is acted on by [catalysis, shared input] ADORA2B.
- INSL3 is functionally linked, without direction, to [same complex, shared input] RXFP2.